tumor necrosis factor ligand superfamily member 14
KEGG ortholog K05477
Symbol: TNFSF14, LIGHT, CD258

Pathways:
- Cytokine-cytokine receptor interaction (map04060)
- Viral protein interaction with cytokine and cytokine receptor (map04061)
- NF-kappa B signaling pathway (map04064)
- Herpes simplex virus 1 infection (map05168)

Functional classification:
- KEGG Orthology (KO) > Brite Hierarchies > Protein families: signaling and cellular processes > Cytokines and neuropeptides
- KEGG Orthology (KO) > Brite Hierarchies > Protein families: signaling and cellular processes > CD molecules
- Cytokines and neuropeptides > Cytokines > Tumor necrosis fators
- CD molecules > Proteins

Genes in model organisms:
- Homo sapiens (human): TNFSF14
- Mus musculus (house mouse): Tnfsf14
- Rattus norvegicus (rat): Tnfsf14
- Danio rerio (zebrafish): tnfsf14b, tnfsf14a

Cross-references:
- GO: 0005164

References:
- Mauri DN et al. LIGHT, a new member of the TNF superfamily, and lymphotoxin alpha are ligands for herpesvirus entry mediator. Immunity 8:21-30 (1998) PMID:9462508
